Pathway figure: Wnt/Beta-catenin pathway
Paper: Signalling pathways in endometrial cancer. Anna Markowska, et al. Contemp Oncol (Pozn). 2014;18(3):143-148. PMC4268999, F1
Automatic matches of the figure's words to Homo sapiens gene names (unchecked): CDH1, LRP6, CTNNB1, GSK3B, APC, MYC, TEF

Caption: Wnt/β-catenin pathway
